LIPC (Hepatic triacylglycerol lipase, P11150), Homo sapiens
===========================================================

Lipid metabolism enzyme curated in SwissLipids (SLP:000000569). Curated reactions: 4.

1. 1,2,3-tri-(9Z-octadecenoyl)-glycerol + H2O => (9Z)-octadecenoate + di-(9Z)-octadecenoylglycerol + H+ (RHEA:38576)
2. 1,2-di-(9Z-octadecenoyl)-sn-glycero-3-phosphocholine + H2O => H+ + (9Z)-octadecenoate + (9Z)-octadecenoyl-glycero-3-phosphocholine (RHEA:38700)
3. H2O + 1,2,3-tributanoylglycerol => H+ + dibutanoylglycerol + butyrate (RHEA:40476)
4. H2O + 1,2-dihexadecanoyl-sn-glycero-3-phosphocholine => Lysophosphatidylcholine (16:0) + H+ + hexadecanoate (RHEA:41385)